Cell surface glycoprotein MUC18 (gene MCAM, UniProt P43121, HMDBP07819, locus 11q23.3); also called CD146 antigen, Cell surface glycoprotein P1H12, Melanoma cell adhesion molecule, Melanoma-associated antigen A32, Melanoma-associated antigen MUC18, S-endo 1 endothelial-associated antigen

Organism: Homo sapiens
Location: Membrane; Single-pass type I membrane protein
General function: Involved in anatomical structure morphogenesis
Specific function: Plays a role in cell adhesion, and in cohesion of the endothelial monolayer at intercellular junctions in vascular tissue. Its expression may allow melanoma cells to interact with cellular elements of the vascular system, thereby enhancing hematogeneous tumor spread. Could be an adhesion molecule active in neural crest cells during embryonic development. Acts as surface receptor that triggers tyrosine phosphorylation of FYN and PTK2, and a transient increase in the intracellular calcium concentration
Domains: ig (PF00047), V-set (PF07686), C2-set_2 (PF08205)

Associated metabolites:
Calcium

References:
PMID 19159218, PMID 14702039, PMID 15489334, PMID 18669648, PMID 17081983, PMID 2602381, PMID 8378324, PMID 11709656, PMID 8162602, PMID 8573133, PMID 8292890, PMID 11036077